EC 1.14.14.59: dimethylnonatriene synthase (BRENDA)
Reaction: (3S,6E)-nerolidol + [reduced NADPH-hemoprotein reductase] + O2 = (3E)-4,8-dimethylnona-1,3,7-triene + [oxidized NADPH-hemoprotein reductase] + but-3-en-2-one + 2 H2O
Class: Oxidoreductases > Acting on paired donors, with incorporation or reduction of molecular oxygen > With reduced flavin or flavoprotein as one donor, and incorporation of one atom of oxygen into the other donor
Synonyms: CYP82G1, CYP92C5, DMNT/TMTT homoterpene synthase
MetaCyc pathways: (3E)-4,8-dimethylnona-1,3,7-triene biosynthesis I

Richter, A.; Schaff, C.; Zhang, Z.; Lipka, A.; Tian, F.; Koellner, T.; Schnee, C.; Preiss, S.; Irmisch, S.; Jander, G.; Boland, W.; Gershenzon, J.; Buckler, E.; Degenhardt, J. Characterization of biosynthetic pathways for the production of the volatile homoterpenes DMNT and TMTT in Zea mays (2016), Plant Cell, 28, 2651-2665 .
Organisms: Zea mays
Protein: CYP92C5 (B6ST66) (enzyme catalyzes reactions of EC 1.14.14.58 and of EC 1.14.14.59)
Substrates and products: (3S,6E)-nerolidol + [reduced NADPH-hemoprotein reductase] + O2 -> (3E)-4,8-dimethylnona-1,3,7-triene + [oxidized NADPH-hemoprotein reductase] + but-3-en-2-one + 2 H2O; no substrate: linalool
Cofactors: cytochrome P450
KM: 0.0142 mM for (3S,6E)-nerolidol (pH 6.8, 30°C)
Function: physiological function (gene disruption of CYP92C5 results in loss of (3E)-4,8-dimethylnona-1,3,7-triene production and reduced levels of (3E,7E)-4,8,12-trimethyltrideca-1,3,7,11-tetraene after simulated herbivory. In planta (3E)-4,8-dimethylnona-1,3,7-triene is primarily produced by isoform CYP92C5, whereas the majority of (3E,7E)-4,8,12-trimethyltrideca-1,3,7,11-tetraene is produced by cytochrome P450 monooxygenase, CYP92C6)
Expression: low transcript levels in undamaged leaves, expression is strongly induced in response to simulated herbivory
Cloning: expression in Saccharomyces cerevisiae
Names used: CYP92C5

Lee, S.; Badieyan, S.; Bevan, D.R.; Herde, M.; Gatz, C.; Tholl, D. Herbivore-induced and floral homoterpene volatiles are biosynthesized by a single P450 enzyme (CYP82G1) in Arabidopsis (2010), Proc. Natl. Acad. Sci. USA, 107, 21205-21210 .
Organisms: Arabidopsis thaliana
Protein: CYP82G1 (Q9LSF8) (enzyme catalyzes reactions of EC 1.14.14.58 and of EC 1.14.14.59)
Substrates and products: (3S,6E)-nerolidol + [reduced NADPH-hemoprotein reductase] + O2 -> (3E)-4,8-dimethylnona-1,3,7-triene + [oxidized NADPH-hemoprotein reductase] + but-3-en-2-one + 2 H2O
Cofactors: cytochrome P450
KM: 0.0018 mM for (3S,6E)-nerolidol (pH not specified in the publication, temperature not specified in the publication)
kcat: 0.2 s-1 for (3S,6E)-nerolidol (pH not specified in the publication, temperature not specified in the publication)
kcat/KM: 110 mM-1 s-1 for (3S,6E)-nerolidol (pH not specified in the publication, temperature not specified in the publication)
Source tissue: leaf (highly coordinated herbivore-induced expression with geranyllinalool synthase in leaves); stem (constitutively expressed)
Crystal structure: modeling and substrate docking support an oxidative bond cleavage of the alcohol substrate via syn-elimination of the polar head, together with an allylic C-5 hydrogen atom
Cloning: expression in Saccharomyces cerevisiae
Names used: At3g25180; CYP82G1